Curated chemical-gene interactions, Comparative Toxicogenomics Database
Organism: organism not stated

The compound results in decreased activity of protein:
- IKBKB (PMID 18325031)

Interactions in context:
- [the compound results in decreased activity of IKBKB protein] inhibits the reaction [TNF protein results in increased secretion of CXCL8 protein] (PMID 18325031)

Compound: AS602868 (MeSH C519899)
